EC 1.14.13.83: precorrin-3B synthase

Other names: precorrin-3X synthase
Class: Oxidoreductases (EC 1.-.-.-) > Acting on paired donors, with incorporation or reduction of molecular oxygen. The oxygen incorporated need not be derived from O2 (EC 1.14.-.-) > With NADH or NADPH as one donor, and incorporation of one atom of oxygen (EC 1.14.13.-)
Reaction catalysed:
- precorrin-3A + NADH + O2 + 2 H(+) = precorrin-3B + NAD(+) + H2O
Rhea reactions: precorrin-3A + NADH + O2 + 2 H(+) = precorrin-3B + NAD(+) + H2O (RHEA:17293)
Comments:
- An oxygen atom from dioxygen is incorporated into the macrocycle at C-20.
- In the aerobic cobalamin biosynthesis pathway, four enzymes are involved in the conversion of precorrin-3A to precorrin-6A.
- This enzyme carries out the first of the four steps, yielding precorrin-3B as the product.
- This is followed by three methylation reactions, which introduce a methyl group at C-17 (CobJ; EC 2.1.1.131), C-11 (CobM; 2.1.1.133) and C-1 (CobF; EC 2.1.1.152) of the macrocycle, giving rise to precorrin-4, precorrin-5 and precorrin-6A, respectively.
Pathways recorded on its proteins:
- Cofactor biosynthesis; adenosylcobalamin biosynthesis; cob(II)yrinate a,c-diamide from precorrin-2 (aerobic route) (1)

Swiss-Prot proteins (1 in 1 organisms):
- Sinorhizobium sp: cobG (P21637)
